gallium phosphide
Sus scrofa, Comparative Toxicogenomics Database, MeSH C485338

Gallium phosphide analog results in decreased activity of protein:
- CASP3 (PMID 18632727)

Gallium phosphide analog results in increased expression of mRNA:
- MT1 (PMID 18632727)
